Chrna4 (MGI:MGI:87888)
Organism: Mus musculus
Type: Gene Ontology causal activity model

Annotated activities:
- Chrna4 has acetylcholine-gated monoatomic cation-selective channel activity; occurs in brain [PMID 12130686]
- Chrna4 has acetylcholine-gated monoatomic cation-selective channel activity; occurs in superior colliculus [PMID 15528443]
- Chrna4 has acetylcholine-gated monoatomic cation-selective channel activity; occurs in inferior colliculus [PMID 15528443]
- Chrna4 has acetylcholine-gated monoatomic cation-selective channel activity; occurs in dopaminergic neuron; occurs in midbrain [PMID 11222635]
- Chrna4 has acetylcholine-gated monoatomic cation-selective channel activity; occurs in GABAergic neuron; occurs in midbrain [PMID 11222635]
- Chrna4 has acetylcholine-gated monoatomic cation-selective channel activity [PMID 15741168]
- Chrna4 acts causally upstream of or within B cell activation [PMID 15963492]
- Chrna4 acts causally upstream of or within synaptic transmission, cholinergic (occurs in midbrain) [PMID 11226318]
- Chrna4 acts causally upstream of or within inhibitory postsynaptic potential (occurs in pyramidal neuron; occurs in cortical layer II) [PMID 17146052]
- Chrna4 acts causally upstream of or within respiratory gaseous exchange by respiratory system [PMID 21606356]
- Chrna4 acts causally upstream of or within exploration behavior [PMID 10964949]
- Chrna4 acts causally upstream of or within membrane depolarization (occurs in dopaminergic neuron; occurs in corpus striatum) [PMID 12944511]
- Chrna4 acts causally upstream of or within inhibitory postsynaptic potential (occurs in cortical layer III; occurs in pyramidal neuron) [PMID 17146052]
- Chrna4 acts causally upstream of or within action potential (occurs in raphe magnus nucleus; occurs in serotonergic neuron) [PMID 10235262]
- Chrna4 acts causally upstream of or within synaptic transmission, cholinergic [PMID 11906696]
- Chrna4 acts causally upstream of or within acetylcholine receptor signaling pathway [PMID 26276394]
- Chrna4 acts causally upstream of or within response to nicotine [PMID 15741168]
- Chrna4 acts causally upstream of or within nervous system process [PMID 17146052]
- Chrna4 acts causally upstream of or within locomotory behavior [PMID 11226318]
- Chrna4 acts causally upstream of or within regulation of membrane potential [PMID 15569257]
- Chrna4 acts causally upstream of or within membrane depolarization (occurs in midbrain; occurs in dopaminergic neuron) [PMID 11222635, PMID 11226318]
- Chrna4 acts causally upstream of or within action potential (occurs in CNS neuron (sensu Vertebrata); occurs in thalamus) [PMID 10235262]
- Chrna4 acts causally upstream of or within regulation of dopamine secretion [PMID 12944511]
- Chrna4 acts causally upstream of or within behavioral response to nicotine [PMID 15528443]
- Chrna4 acts causally upstream of or within membrane depolarization (occurs in GABAergic neuron; occurs in midbrain) [PMID 11222635]
- Chrna4 acts causally upstream of or within sensory perception of pain [PMID 10235262]
- Chrna4 acts causally upstream of or within membrane depolarization [PMID 15741168]
- Chrna4 acts causally upstream of or within calcium ion transport [PMID 15569257]
- Chrna4 has monoatomic ion channel activity [PMID 11906696]
- Chrna4 has protein binding; input Lynx1 [PMID 11906696]
- Chrna4 has protein binding; input Chrna6; occurs in corpus striatum [PMID 12944511]
- Chrna4 has protein binding; input Lypd1 [PMID 19246390]
- Chrna4 has protein binding; input Ubxn2a [PMID 19474315]
- Chrna4 has protein binding; input Chrnb2; occurs in corpus striatum [PMID 12944511]
Other statements:
- Chrna4 (contributes to acetylcholine receptor activity) [PMID 12871652]
- Chrna4 (located in external side of plasma membrane (part of B cell; part of spleen)) [PMID 15963492]
- Chrna4 (located in membrane) [PMID 11906696]
- Chrna4 (located in plasma membrane) [PMID 26276394]
- Chrna4 (part of acetylcholine-gated channel complex (part of corpus striatum)) [PMID 12944511]
- Chrna4 (part of acetylcholine-gated channel complex (part of hippocampus)) [PMID 17434683]
- Chrna4 (part of acetylcholine-gated channel complex) [PMID 26276394]
- inhibitory postsynaptic potential (occurs in cortical layer II) [PMID 17146052]
- inhibitory postsynaptic potential (occurs in cortical layer III) [PMID 17146052]